TRBV4-2
Organism: Homo sapiens
Identifier: A0A539
Protein name: T cell receptor beta variable 4-2

Regulation collected from pathway and interaction resources:
1. FOXP3 (Forkhead box protein P3) regulates transcription of TRBV4-2 [HTRIdb; PMID 20554955]

Intercellular roles and location: plasma membrane, receptor